RHEA:29943: 2-dehydro-3-deoxy-D-gluconate(in) + H(+)(in) = 2-dehydro-3-deoxy-D-gluconate(out) + H(+)(out)

Left side:
- 2-dehydro-3-deoxy-D-gluconate (inside): CHEBI:57990; formula C6H9O6, charge -1; SMILES O=C([O-])C(=O)C[C@H](O)[C@H](O)CO
- H(+) [hydron] (inside): CHEBI:15378; formula H, charge 1; SMILES [H+]
Right side:
- 2-dehydro-3-deoxy-D-gluconate (outside): CHEBI:57990; formula C6H9O6, charge -1; SMILES O=C([O-])C(=O)C[C@H](O)[C@H](O)CO
- H(+) [hydron] (outside): CHEBI:15378; formula H, charge 1; SMILES [H+]
Reaction SMILES (left to right): O=C([O-])C(=O)C[C@H](O)[C@H](O)CO.[H+]>>O=C([O-])C(=O)C[C@H](O)[C@H](O)CO.[H+]
Status: approved, transport across a membrane, chemically balanced.
Gene Ontology function: GO:0015649 2-keto-3-deoxygluconate:proton symporter activity
Cross-references: EcoCyc TRANS-RXN-113; MetaCyc TRANS-RXN-113

Enzymes curated in Swiss-Prot (30 proteins, 28 organisms):
- Dickeya chrysanthemi (Pectobacterium chrysanthemi) (Erwinia chrysanthemi): kdgT, 2-keto-3-deoxygluconate permease (P15701; physiological direction right-to-left; experimental; PMID:3571157)
- Escherichia coli (strain K12): kdgT, 2-keto-3-deoxygluconate permease (P0A712; physiological direction right-to-left; experimental; PMID:15555)
- Bacillus subtilis (strain 168): kdgT, 2-keto-3-deoxygluconate permease (P50847; physiological direction right-to-left; by sequence model)
- Carboxydothermus hydrogenoformans (strain ATCC BAA-161 / DSM 6008 / Z-2901): kdgT, 2-keto-3-deoxygluconate permease (Q3ACP3; physiological direction right-to-left; by sequence model)
- Enterobacter sp. (strain 638): kdgT, 2-keto-3-deoxygluconate permease (A4W5M3; physiological direction right-to-left; by sequence model)
- Escherichia coli (strain ATCC 8739 / DSM 1576 / NBRC 3972 / NCIMB 8545 / WDCM 00012 / Crooks): kdgT, 2-keto-3-deoxygluconate permease (B1IVG9; physiological direction right-to-left; by sequence model)
- Escherichia coli (strain K12 / DH10B): kdgT, 2-keto-3-deoxygluconate permease (B1XB76; physiological direction right-to-left; by sequence model)
- Escherichia coli (strain K12 / MC4100 / BW2952): kdgT, 2-keto-3-deoxygluconate permease (C5A077; physiological direction right-to-left; by sequence model)
- Escherichia coli O127:H6 (strain E2348/69 / EPEC): kdgT, 2-keto-3-deoxygluconate permease (B7UNN0; physiological direction right-to-left; by sequence model)
- Escherichia coli O139:H28 (strain E24377A / ETEC): kdgT, 2-keto-3-deoxygluconate permease (A7ZUC3; physiological direction right-to-left; by sequence model)
- Escherichia coli O157:H7: kdgT, 2-keto-3-deoxygluconate permease (Q8X4Q7; physiological direction right-to-left; by sequence model)
- Escherichia coli O157:H7 (strain EC4115 / EHEC): kdgT, 2-keto-3-deoxygluconate permease (B5YZ47; physiological direction right-to-left; by sequence model)
- Escherichia coli O45:K1 (strain S88 / ExPEC): kdgT, 2-keto-3-deoxygluconate permease (B7MI42; physiological direction right-to-left; by sequence model)
- Escherichia coli O6:H1 (strain CFT073 / ATCC 700928 / UPEC): kdgT, 2-keto-3-deoxygluconate permease (P0A713; physiological direction right-to-left; by sequence model)
- Escherichia coli O6:K15:H31 (strain 536 / UPEC): kdgT, 2-keto-3-deoxygluconate permease (Q0TAF4; physiological direction right-to-left; by sequence model)
- Escherichia coli O7:K1 (strain IAI39 / ExPEC): kdgT, 2-keto-3-deoxygluconate permease (B7NU97; physiological direction right-to-left; by sequence model)
- Escherichia coli O8 (strain IAI1): kdgT, 2-keto-3-deoxygluconate permease (B7M6W1; physiological direction right-to-left; by sequence model)
- Escherichia coli O9:H4 (strain HS): kdgT, 2-keto-3-deoxygluconate permease (A8A714; physiological direction right-to-left; by sequence model)
- Pectobacterium atrosepticum (strain SCRI 1043 / ATCC BAA-672) (Erwinia carotovora subsp. atroseptica): kdgT, 2-keto-3-deoxygluconate permease (Q6CZM7; physiological direction right-to-left; by sequence model)
- Pectobacterium carotovorum subsp. carotovorum (Erwinia carotovora subsp. carotovora): kdgT, 2-keto-3-deoxygluconate permease (Q9XB52; physiological direction right-to-left; by sequence model)
- Pectobacterium carotovorum subsp. carotovorum (strain PC1): kdgT, 2-keto-3-deoxygluconate permease (C6DGG6; physiological direction right-to-left; by sequence model)
- Salmonella typhi: kdgT1, 2-keto-3-deoxygluconate permease 1 (P65208; physiological direction right-to-left; by sequence model); kdgT2, 2-keto-3-deoxygluconate permease 2 (Q8Z8H3; physiological direction right-to-left; by sequence model)
- Salmonella typhimurium (strain LT2 / SGSC1412 / ATCC 700720): kdgT1, 2-keto-3-deoxygluconate permease 1 (P65207; physiological direction right-to-left; by sequence model); kdgT2, 2-keto-3-deoxygluconate permease 2 (Q8ZQZ4; physiological direction right-to-left; by sequence model)
- Shigella flexneri: kdgT, 2-keto-3-deoxygluconate permease (P0A714; physiological direction right-to-left; by sequence model)
- Tolumonas auensis (strain DSM 9187 / NBRC 110442 / TA 4): kdgT, 2-keto-3-deoxygluconate permease (C4LDM1; physiological direction right-to-left; by sequence model)
- Xanthomonas citri pv. citri (strain 306): kdgT, 2-keto-3-deoxygluconate permease (Q8PQI6; physiological direction right-to-left; by sequence model)
- Xanthomonas euvesicatoria pv. vesicatoria (strain 85-10) (Xanthomonas campestris pv. vesicatoria): kdgT, 2-keto-3-deoxygluconate permease (Q3BYT6; physiological direction right-to-left; by sequence model)
- Xanthomonas oryzae pv. oryzae (strain MAFF 311018): kdgT, 2-keto-3-deoxygluconate permease (Q2NXY9; physiological direction right-to-left; by sequence model)

Literature: PMID:6094479, PMID:3571157
